# pectate lyase
KEGG ortholog K01728
Symbol: pel
EC: 4.2.2.2

Reactions catalysed
  Pectate <=> 4-(4-Deoxy-alpha-D-gluc-4-enuronosyl)-D-galacturonate + Pectate (R02361)
  Pectic acid(n+2) <=> G10113 + Pectic acid(n) (R06240)

Pathways
  Pentose and glucuronate interconversions (map00040)
  Metabolic pathways (map01100)
  Microbial metabolism in diverse environments (map01120)
  Quorum sensing (map02024)

Functional classification
  Enzymes > 4. Lyases > 4.2  Carbon-oxygen lyases > 4.2.2  Acting on polysaccharides > 4.2.2.2  pectate lyase

Genes in model organisms
  Arabidopsis thaliana (thale cress): AT1G04680, AT1G11920, AT59, AT1G30350, AT1G67750, AT2G02720, AT3G01270, AT3G07010, AT3G09540, AT3G24230, AT3G24670, AT3G27400, AT3G53190, PMR6, AT3G55140, AT4G13210, AT4G13710, RHS14, AT4G22090, AT4G24780, AT5G04310, AT5G09280, AT5G15110, AT5G48900, AT5G55720, AT5G63180
  Bacillus subtilis subsp. subtilis 168: pel
  Oryza sativa japonica (Japanese rice): 107275720, 107276207, 4326883, 4328714, 4335013, 4338309, 4340099, P0036F10.1, 4340105, 4341389, 4348800

Cross-references
  GO: 0030570

References
  Kluskens LD et al. Molecular and biochemical characterization of the thermoactive family 1 pectate lyase from the hyperthermophilic bacterium Thermotoga maritima. Biochem J 370:651-9 (2003) PMID:12443532 [EC:4.2.2.22]
